Kinetic measurements of one enzymatic reaction
Glycyrrhiza echinata: (+)-6a-hydroxymaackiain 3-O-methyltransferase (EC 2.1.1.270), HI4'OMT (Q84KK6). Source: Catalytic specificity of pea O-methyltransferases suggests gene duplication for (+)-pisatin biosynthesis (PMID 17067644).
  - forward direction; rate law Michaelis-Menten; recombinant; pH 7.5, 30 °C; Km((+)-6a-Hydroxymaackiain) 8e-06 M, Vmax 2.7e-06 katal g^-1, Vmax/Km((+)-6a-Hydroxymaackiain) 0.34 katal M^-1 g^-1, concentration(unknown compound) 0.0035 mg/ml, concentration((+)-6a-Hydroxymaackiain) 3e-07 to 3e-05 M, concentration(S-Adenosyl-L-methionine) 0.00015 M
Medicago truncatula: (+)-6a-hydroxymaackiain 3-O-methyltransferase (EC 2.1.1.270), HI4'OMT (Q29U70). Source: Structural basis for dual functionality of isoflavonoid O-methyltransferases in the evolution of plant defense responses (PMID 17172354).
  - forward direction; rate law Michaelis-Menten; recombinant; 30 °C; concentration(S-Adenosyl-L-methionine) 0.0003125 M, Vmax 2.983e-07 ± 4.667e-08 mol s^-1 g^-1, concentration(unknown compound) 2e-05 g, concentration((+)-6a-Hydroxymaackiain) 1.25e-06 to 0.00025 M, Km((+)-6a-Hydroxymaackiain) 6.21e-05 ± 2.5e-05 M, kcat/Km((+)-6a-Hydroxymaackiain) 197 ± 85 M^-1 s^-1
Pisum sativum: (+)-6a-hydroxymaackiain 3-O-methyltransferase (EC 2.1.1.270), HMM1 (O24305). Source: Catalytic specificity of pea O-methyltransferases suggests gene duplication for (+)-pisatin biosynthesis (PMID 17067644).
  - forward direction; rate law Michaelis-Menten; recombinant; pH 7.5, 30 °C; concentration(unknown compound) 0.00875 mg/ml, Vmax/Km((+)-6a-Hydroxymaackiain) 0.15 katal M^-1 g^-1, Km((+)-6a-Hydroxymaackiain) 6e-06 M, concentration(S-Adenosyl-L-methionine) 0.00015 M, Vmax 9.1e-07 katal g^-1, concentration((+)-6a-Hydroxymaackiain) 3e-07 to 3e-05 M
Pisum sativum: (+)-6a-hydroxymaackiain 3-O-methyltransferase (EC 2.1.1.270), HMM2 (P0DH60). Source: Catalytic specificity of pea O-methyltransferases suggests gene duplication for (+)-pisatin biosynthesis (PMID 17067644).
  - forward direction; rate law Michaelis-Menten; recombinant; pH 7.5, 30 °C; concentration(unknown compound) 0.0117 mg/ml, Vmax/Km((+)-6a-Hydroxymaackiain) 1 katal M^-1 g^-1, Vmax 5.2e-07 katal g^-1, concentration(S-Adenosyl-L-methionine) 0.00015 M, concentration((+)-6a-Hydroxymaackiain) 3e-07 to 3e-05 M, Km((+)-6a-Hydroxymaackiain) 5e-07 M

Reaction: S-Adenosyl-L-methionine + (+)-6a-Hydroxymaackiain <-> S-Adenosyl-L-homocysteine + Pisatin (SABIO-RK)
Pathways: Biosynthesis of secondary metabolites; Isoflavonoid biosynthesis
KEGG Reaction: R07750
MetaNetX Reaction: MNXR172445